Relations of Homo sapiens COL4A6 in Comparative Toxicogenomics Database, through Pathway Commons
This database curates links between chemicals and genes. Its gene-to-gene pairs are inferred by rule, often only because both genes are linked to the same chemical, so the cited papers may not show a direct effect.

COL4A6 has its expression controlled by INS [PMID 28628672]; NOG [PMID 27188386].
COL4A6 is affected by 17beta-hydroxy-5alpha-androstan-3-one [PMID 29581250]; 2,3,7,8-tetrachlorodibenzodioxine [PMID 19901195]; 3-isobutyl-1-methyl-7H-xanthine [PMID 16997883, 28628672]; 5-aza-2'-deoxycytidine [PMID 21095227]; 8-Br-cAMP [PMID 16997883]; Aflatoxin B2 alpha [PMID 30157460]; Benzo[k]fluoranthene [PMID 21635667]; Indeno[1,2,3-cd]pyrene [PMID 21635667]; Resveratrol [PMID 23557933]; Vanadium [PMID 19000753]; acrolein [PMID 32699268, 32845096]; acrylamide [PMID 32763439]; afimoxifene [PMID 19901195]; aflatoxin B1 [PMID 30157460]; all-trans-retinoic acid [PMID 17138961, 21934132]; alpha-pinene [PMID 32699268]; arecoline [PMID 32441858]; benzo[a]pyrene [PMID 26238291, 27901495, 30157460]; benzo[e]pyrene [PMID 30157460]; bisphenol A [PMID 28628672, 31601247]; boron nitride [PMID 30644070]; butanal [PMID 26079696]; cobalt dichloride [PMID 19376846]; crocidolite asbestos [PMID 18687144]; cyclosporin A [PMID 25562108].
COL4A6 is affected by dexamethasone [PMID 16997883, 28628672]; dorsomorphin [PMID 27188386]; doxorubicin [PMID 29803840, 37062353]; hydralazine [PMID 17183730]; hydrogen peroxide [PMID 20044591]; indometacin [PMID 28628672]; methapyrilene [PMID 30157460]; mifepristone [PMID 17584828]; nickel atom [PMID 24768652, 25583101]; ozone [PMID 32699268, 32845096]; silicon dioxide [PMID 25351596]; sodium arsenite [PMID 29301061]; sulforaphane [PMID 31838189]; sunitinib [PMID 31533062]; tetraphene [PMID 21635667]; thimerosal [PMID 27188386]; trichostatin A [PMID 24935251, 26705709]; tris(2-butoxyethyl) phosphate [PMID 29024780]; valproic acid [PMID 17183730, 23179753, 24383497, 26272509, 27188386, 28001369 and 1 more]; volatile organic compound [PMID 32699268].